iCstrKCNa01FB23 (BioModels MODEL2304270005): Biosynthesis of secondary metabolites
Organism: Corynebacterium striatum
186 reactions and 194 genes.

reaction | equation | compartment | EC | gene rule | PMID
Acetylornithine deacetylase | N2-Acetyl-L-ornithine + H2O → Acetate + Ornithine | cytosol | 3.5.1.16 | WP_086890682 | -
Succinyl-CoA:acetate CoA transferase | Acetate + Succinyl-CoA ⇌ Acetyl-CoA + Succinate | cytosol | 2.8.3.18 | WP_086890773 | -
Acetyl-CoA C-acetyltransferase | 2 Acetyl-CoA ⇌ Acetoacetyl-CoA + CoA | cytosol | 2.3.1.9 | WP_086890533 or WP_086890755 or WP_086891914 | -
3-hydroxyacyl-CoA dehydrogenase (acetoacetyl-CoA) | Acetoacetyl-CoA + H+ + NADH ⇌ (S)-3-Hydroxybutanoyl-CoA + NAD+ | cytosol | 1.1.1.35 | WP_049146698 | -
3-hydroxyacyl-CoA dehydratase (3-hydroxybutanoyl-CoA) | (S)-3-Hydroxybutanoyl-CoA ⇌ Crotonoyl-CoA + H2O | cytosol | 4.2.1.55 | WP_049146700 or WP_049146705 or WP_086890687 | -
3-ketoacyl-CoA thiolase | Acetoacetyl-CoA + CoA → 2 Acetyl-CoA | cytosol | 2.3.1.9 | WP_086890755 | -
Acetyl-CoA carboxylase | Acetyl-CoA + ATP + Bicarbonate → ADP + H+ + Malonyl-CoA + Phosphate | cytosol | 6.4.1.2 | WP_086890604 or WP_086891945 | -
N-acetylglutamate synthase | Acetyl-CoA + L-Glutamate → N-Acetyl-L-glutamate + CoA + H+ | cytosol | 2.3.1.1 | WP_086891335 | -
Acetylglutamate kinase | N-Acetyl-L-glutamate + ATP → N-Acetyl-L-glutamyl 5-phosphate + ADP | cytosol | 2.7.2.8 | WP_086891336 | -
N-acetyl-g-glutamyl-phosphate reductase | N-Acetyl-L-glutamate 5-semialdehyde + NADP+ + Phosphate ⇌ N-Acetyl-L-glutamyl 5-phosphate + H+ + NADPH | cytosol | 1.2.1.38 | WP_086891334 | -
Citrate synthase | Acetyl-CoA + H2O + Oxaloacetate → Citrate + CoA + H+ | cytosol | 2.3.3.3 | WP_086891782 or WP_086891961 | -
2-isopropylmalate synthase | 3-Methyl-2-oxobutanoate + Acetyl-CoA + H2O → 3-Carboxy-3-hydroxy-4-methylpentanoate + CoA + H+ | cytosol | 2.3.3.13 | WP_086892252 | -
2-isopropylmalate hydratase | 2-Isopropylmaleate + H2O ⇌ 3-Carboxy-3-hydroxy-4-methylpentanoate | cytosol | 4.2.1.33 | WP_086891484 and WP_086891485 | -
Serine O-acetyltransferase | Acetyl-CoA + L-Serine ⇌ O-Acetyl-L-serine + CoA | cytosol | 2.3.1.30 | WP_086890779 or WP_086891425 | -
Cysteine synthase | O-Acetyl-L-serine + Hydrogen sulfide → Acetate + L-Cysteine | cytosol | 2.5.1.65 | WP_086890780 | -
Succinyl-CoA synthetase (ADP-forming) | ATP + CoA + Succinate ⇌ ADP + Phosphate + Succinyl-CoA | cytosol | 6.2.1.5 | WP_086890455 and WP_086890456 | -
Ornithine carbamoyltransferase | Carbamoyl phosphate + Ornithine ⇌ L-Citrulline + H+ + Phosphate | cytosol | 2.1.3.3 | WP_086891338 | -
Argininosuccinate synthase | L-Aspartate + ATP + L-Citrulline → AMP + N(omega)-(L-Arginino)succinate + H+ + Diphosphate | cytosol | 6.3.4.5 | WP_086891340 | -
Argininosuccinate lyase | N(omega)-(L-Arginino)succinate ⇌ L-Arginine + Fumarate | cytosol | 4.3.2.1 | WP_086891341 | -
Arginase | L-Arginine + H2O → Ornithine + Urea | cytosol | 3.5.3.1 | - | -
Adenylosuccinate lyase | (S)-2-[5-Amino-1-(5-phospho-D-ribosyl)imidazole-4-carboxamido]succinate ⇌ 5-Amino-1-(5-Phospho-D-ribosyl)imidazole-4-carboxamide + Fumarate | cytosol | 4.3.2.2 | WP_086890748 | -
Phosphoribosylaminoimidazolecarboxamide formyltransferase | 10-Formyltetrahydrofolate + 5-Amino-1-(5-Phospho-D-ribosyl)imidazole-4-carboxamide ⇌ 5-Formamido-1-(5-phospho-D-ribosyl)imidazole-4-carboxamide + 5,6,7,8-Tetrahydrofolate | cytosol | 2.1.2.3 | WP_086891762 | -
IMP cyclohydrolase | H2O + IMP ⇌ 5-Formamido-1-(5-phospho-D-ribosyl)imidazole-4-carboxamide | cytosol | 3.5.4.10 | WP_086891762 | -
Phosphoribosylglycinamide formyltransferase | 10-Formyltetrahydrofolate + N1-(5-Phospho-D-ribosyl)glycinamide ⇌ N2-Formyl-N1-(5-phospho-D-ribosyl)glycinamide + H+ + 5,6,7,8-Tetrahydrofolate | cytosol | 2.1.2.2 | WP_086892453 | -
Phosphoribosylformylglycinamidine synthase | ATP + N2-Formyl-N1-(5-phospho-D-ribosyl)glycinamide + L-Glutamine + H2O → ADP + 2-(Formamido)-N1-(5-phospho-D-ribosyl)acetamidine + L-Glutamate + H+ + Phosphate | cytosol | 6.3.5.3 | WP_086890752 | -
Phosphoribosylaminoimidazole synthase | ATP + 2-(Formamido)-N1-(5-phospho-D-ribosyl)acetamidine → ADP + 5-amino-1-(5-phospho-D-ribosyl)imidazole + H+ + Phosphate | cytosol | 6.3.3.1 | WP_086890760 | -
Phosphoribosylaminoimidazole carboxylase | 5-amino-1-(5-phospho-D-ribosyl)imidazole + CO2 ⇌ 5-amino-1-(5-phospho-D-ribosyl)imidazole-4-carboxylate + 2 H+ | cytosol | 4.1.1.21 | WP_086891930 or (WP_086891858 and WP_086892476) or (WP_086891930 and WP_086892476) | -
Phosphoribosylaminoimidazolesuccinocarboxamide synthase | 5-amino-1-(5-phospho-D-ribosyl)imidazole-4-carboxylate + L-Aspartate + ATP → (S)-2-[5-Amino-1-(5-phospho-D-ribosyl)imidazole-4-carboxamido]succinate + ADP + H+ + Phosphate | cytosol | 6.3.2.6 | WP_086890749 | -
Acetylornithine transaminase | N2-Acetyl-L-ornithine + 2-Oxoglutarate ⇌ N-Acetyl-L-glutamate 5-semialdehyde + L-Glutamate | cytosol | 2.6.1.11 | WP_086891337 | -
Aspartate transaminase | 2-Oxoglutarate + L-Aspartate ⇌ L-Glutamate + Oxaloacetate | cytosol | 2.6.1.1 | WP_086890622 or WP_086891642 or WP_086891994 | -
Glutamate 5-kinase | ATP + L-Glutamate → ADP + L-Glutamate 5-phosphate | cytosol | 2.7.2.11 | WP_086890888 | -
Glutamate-5-semialdehyde dehydrogenase | L-Glutamate 5-phosphate + H+ + NADPH → L-Glutamate 5-semialdehyde + NADP+ + Phosphate | cytosol | 1.2.1.41 | WP_086890893 | -
L-glutamate 5-semialdehyde dehydratase (spontaneous) | L-Glutamate 5-semialdehyde → 1-Pyrroline-5-carboxylate + H+ + H2O | cytosol | - | none (spontaneous) | -
Pyrroline-5-carboxylate reductase | 1-Pyrroline-5-carboxylate + 2 H+ + NADPH → NADP+ + L-Proline | cytosol | 1.5.1.2 | WP_086892142 | -
Proline dehydrogenase | FAD + L-Proline → 1-Pyrroline-5-carboxylate + FADH2 + H+ | cytosol | 1.5.99.8 | WP_086890632 | -
Pyrroline-5-carboxylate reductase(nadh) | 1-Pyrroline-5-carboxylate + 2 H+ + NADH → NAD+ + L-Proline | cytosol | 1.5.99.8 | WP_086892142 | -
Glutamyl-tRNA synthetase | ATP + L-Glutamate + TRNA (Glu) → AMP + L-Glutamyl-tRNA(Glu) + Diphosphate | cytosol | 6.1.1.24 | WP_086892506 | -
Glutamyl-tRNA reductase | L-Glutamyl-tRNA(Glu) + H+ + NADPH → L-Glutamate 1-semialdehyde + NADP+ + TRNA (Glu) | cytosol | 1.2.1.70 | WP_086892139 | -
Glutamate-1-semialdehyde aminotransferase | L-Glutamate 1-semialdehyde ⇌ 5-Amino-4-oxopentanoate | cytosol | 5.4.3.8 | WP_086892123 | -
Porphobilinogen synthase | 2 5-Amino-4-oxopentanoate → H+ + 2 H2O + Porphobilinogen | cytosol | 4.2.1.24 | WP_086892136 | -
Histidinol-phosphate transaminase | L-Glutamate + 3-(Imidazol-4-yl)-2-oxopropyl phosphate → 2-Oxoglutarate + L-Histidinol phosphate | cytosol | 2.6.1.9 | WP_086890340 or WP_086891100 | -
Isocitrate dehydrogenase (NAD) | Isocitrate + NAD+ ⇌ 2-Oxoglutarate + CO2 + NADH | cytosol | 1.1.1.41 | - | -
Isoleucine transaminase | 2-Oxoglutarate + L-Isoleucine ⇌ (S)-3-Methyl-2-oxopentanoate + L-Glutamate | cytosol | 2.6.1.42 | WP_086892372 | -
Leucine transaminase | 2-Oxoglutarate + L-Leucine ⇌ 4-Methyl-2-oxopentanoate + L-Glutamate | cytosol | 2.6.1.67 | WP_086892372 | -
Phenylalanine transaminase | 2-Oxoglutarate + L-Phenylalanine ⇌ L-Glutamate + Phenylpyruvate | cytosol | 2.6.1.9 | WP_086891642 | -
Phosphoserine transaminase | 3-Phosphohydroxypyruvate + L-Glutamate → 2-Oxoglutarate + O-Phospho-L-serine | cytosol | 2.6.1.52 | WP_086891783 | -
Valine transaminase | 2-Oxoglutarate + L-Valine ⇌ 3-Methyl-2-oxobutanoate + L-Glutamate | cytosol | 2.6.1.6 | WP_086892372 | -
3-methyl-2-oxobutanoate hydroxymethyltransferase | 3-Methyl-2-oxobutanoate + H2O + 5,10-Methylenetetrahydrofolate → 2-Dehydropantoate + 5,6,7,8-Tetrahydrofolate | cytosol | 2.1.2.11 | WP_086890872 | -
2-dehydropantoate 2-reductase | 2-Dehydropantoate + H+ + NADPH → NADP+ + (R)-Pantoate | cytosol | 1.1.1.169 | WP_086890707 | -
Pantothenate synthase | Beta-Alanine + ATP + (R)-Pantoate → AMP + H+ + (R)-Pantothenate + Diphosphate | cytosol | 6.3.2.1 | WP_086890706 or WP_086890871 | -
Glycine hydroxymethyltransferase, reversible | L-Serine + 5,6,7,8-Tetrahydrofolate ⇌ Glycine + H2O + 5,10-Methylenetetrahydrofolate | cytosol | 2.1.2.1 | WP_086891688 | -
Phosphoribosylglycinamide synthase | ATP + Glycine + 5-Phospho-beta-D-ribosylamine ⇌ ADP + N1-(5-Phospho-D-ribosyl)glycinamide + H+ + Phosphate | cytosol | 6.3.4.13 | WP_086890747 | -
GAR transformylase-T | ATP + Formate + N1-(5-Phospho-D-ribosyl)glycinamide → ADP + N2-Formyl-N1-(5-phospho-D-ribosyl)glycinamide + H+ + Phosphate | cytosol | 2.1.2.- | WP_086890658 | -
Phosphoserine phosphatase (L-serine) | H2O + O-Phospho-L-serine → Phosphate + L-Serine | cytosol | 3.1.3.3 | WP_005531569 or WP_086892141 or WP_086892350 | -
Tryptophan synthase (indoleglycerol phosphate) | C'-(3-Indolyl)-glycerol 3-phosphate + L-Serine → Glyceraldehyde 3-phosphate + H2O + L-Tryptophan | cytosol | 4.2.1.20 | WP_086890491 or (WP_086890490 and WP_086890491) | -
1-deoxy-D-xylulose 5-phosphate synthase | Glyceraldehyde 3-phosphate + H+ + Pyruvate → CO2 + 1-deoxy-D-xylulose 5-phosphate | cytosol | 2.2.1.7 | WP_086891266 | -
1-deoxy-D-xylulose reductoisomerase | 1-deoxy-D-xylulose 5-phosphate + H+ + NADPH → 2-C-methyl-D-erythritol 4-phosphate + NADP+ | cytosol | 1.1.1.267 | WP_086891160 | -
2-C-methyl-D-erythritol 4-phosphate cytidylyltransferase | 2-C-methyl-D-erythritol 4-phosphate + CTP + H+ → 4-(cytidine 5'-diphospho)-2-C-methyl-D-erythritol + Diphosphate | cytosol | 2.7.7.60 | WP_086890718 | -
4-(cytidine 5'-diphospho)-2-C-methyl-D-erythritol kinase | 4-(cytidine 5'-diphospho)-2-C-methyl-D-erythritol + ATP → 2-phospho-4-(cytidine 5'-diphospho)-2-C-methyl-D-erythritol + ADP + H+ | cytosol | 2.7.1.148 | WP_086891735 | -
2-C-methyl-D-erythritol 2,4-cyclodiphosphate synthase | 2-phospho-4-(cytidine 5'-diphospho)-2-C-methyl-D-erythritol → 2-C-methyl-D-erythritol 2,4-cyclodiphosphate + CMP | cytosol | 4.6.1.12 | WP_086890719 | -
Glyceraldehyde-3-phosphate dehydrogenase | Glyceraldehyde 3-phosphate + NAD+ + Phosphate ⇌ 3-Phospho-D-glyceroyl phosphate + H+ + NADH | cytosol | 1.2.1.59 | WP_086891444 or WP_086891717 | -
Phosphoglycerate kinase | 3-Phospho-D-glycerate + ATP ⇌ 3-Phospho-D-glyceroyl phosphate + ADP | cytosol | 2.7.2.3 | WP_086891443 | -
Triose-phosphate isomerase | Dihydroxyacetone phosphate ⇌ Glyceraldehyde 3-phosphate | cytosol | 5.3.1.1 | WP_046645945 | -
Tryptophan synthase (indole) | Indole + L-Serine → H2O + L-Tryptophan | cytosol | 4.2.1.20 | WP_086890491 or (WP_086890490 and WP_086890491) | -
Histidinol-phosphatase | H2O + L-Histidinol phosphate → L-Histidinol + Phosphate | cytosol | 3.1.3.15 | WP_086891810 | -
Malate dehydrogenase | L-Malate + NAD+ ⇌ H+ + NADH + Oxaloacetate | cytosol | 1.1.1.37 | WP_086890518 or WP_086890870 | -
Phosphoenolpyruvate carboxykinase | ATP + Oxaloacetate → ADP + CO2 + Phosphoenolpyruvate | cytosol | 4.1.1.49 | WP_086890610 | -
3-deoxy-D-arabino-heptulosonate 7-phosphate synthetase | D-Erythrose 4-phosphate + H2O + Phosphoenolpyruvate → 2-Dehydro-3-deoxy-D-arabino-heptonate 7-phosphate + Phosphate | cytosol | 2.5.1.54 | WP_086891047 | -
3-dehydroquinate synthase | 2-Dehydro-3-deoxy-D-arabino-heptonate 7-phosphate → 3-Dehydroquinate + Phosphate | cytosol | 4.2.3.4 | WP_086891312 | -
3-dehydroquinate dehydratase, irreversible | 3-Dehydroquinate → 3-Dehydroshikimate + H2O | cytosol | 4.2.1.10 | WP_086891313 | -
Shikimate dehydrogenase | 3-Dehydroshikimate + H+ + NADPH ⇌ NADP+ + Shikimate | cytosol | 1.1.1.282 | WP_086891308 | -
Shikimate kinase | ATP + Shikimate → ADP + H+ + Shikimate 5-phosphate | cytosol | 2.7.1.71 | WP_086891311 | -
3-phosphoshikimate 1-carboxyvinyltransferase | Phosphoenolpyruvate + Shikimate 5-phosphate ⇌ 5-O-(1-Carboxyvinyl)-3-phosphoshikimate + Phosphate | cytosol | 2.5.1.19 | WP_086891841 | -
Chorismate synthase | 5-O-(1-Carboxyvinyl)-3-phosphoshikimate → Chorismate + Phosphate | cytosol | 4.2.3.5 | WP_086891310 | -
Anthranilate synthase | Chorismate + L-Glutamine → Anthranilate + L-Glutamate + H+ + Pyruvate | cytosol | 4.1.3.27 | WP_086890493 or WP_086890494 or (WP_086890493 and WP_086890495) or (WP_086890494 and WP_086890495) | -
Anthranilate phosphoribosyltransferase | Anthranilate + 5-Phospho-alpha-D-ribose 1-diphosphate → Diphosphate + N-(5-Phospho-D-ribosyl)anthranilate | cytosol | 2.4.2.18 | WP_086890493 or WP_086890494 | -
Phosphoribosylanthranilate isomerase (irreversible) | N-(5-Phospho-D-ribosyl)anthranilate → 1-(2-Carboxyphenylamino)-1-deoxy-D-ribulose 5-phosphate | cytosol | 5.3.1.24 | WP_086890492 or WP_086891103 or WP_086892519 | -
Indole-3-glycerol-phosphate synthase | 1-(2-Carboxyphenylamino)-1-deoxy-D-ribulose 5-phosphate + H+ → C'-(3-Indolyl)-glycerol 3-phosphate + CO2 + H2O | cytosol | 4.1.1.48 | WP_086890492 or WP_086890494 or WP_086891108 | -
Tryptophan synthase (indoleglycerol phosphate) | C'-(3-Indolyl)-glycerol 3-phosphate → Glyceraldehyde 3-phosphate + Indole | cytosol | 4.2.1.20 | WP_086890491 or (WP_086890490 and WP_086890491) | -
2-aceto-2-hydroxybutanoate synthase | 2-Oxobutanoate + H+ + Pyruvate → (S)-2-Aceto-2-hydroxybutanoate + CO2 | cytosol | 2.2.1.6 | WP_086891865 | -
Acetolactate synthase | H+ + 2 Pyruvate → (S)-2-Acetolactate + CO2 | cytosol | 2.2.1.6 | WP_049160175 or WP_086891865 or (WP_049160175 and WP_086891507) | -
Acetolactate decarboxylase | (S)-2-Acetolactate + H+ → CO2 + R Acetoin | cytosol | 4.1.1.5 | WP_086891931 | -
L-lactate dehydrogenase | L-Lactate + NAD+ ⇌ H+ + NADH + Pyruvate | cytosol | 1.1.1.27 | WP_086892323 | -
Pyruvate dehydrogenase | CoA + NAD+ + Pyruvate → Acetyl-CoA + CO2 + NADH | cytosol | 2.3.1.12 | (WP_086890992 and WP_086891030) or (WP_086890992 and WP_086891030 and WP_086892188) | -
Chorismate mutase | Chorismate → Prephenate | cytosol | 5.4.99.5 | - | -
Prephenate dehydratase | H+ + Prephenate → CO2 + H2O + Phenylpyruvate | cytosol | 4.2.1.91 | WP_086890582 | -
Chorismate pyruvate lyase | Chorismate → 4-Hydroxybenzoate + Pyruvate | cytosol | 4.1.3.40 | WP_086890494 | -
Isochorismate synthase | Chorismate ⇌ Isochorismate | cytosol | 5.4.4.2 | WP_086891497 | -
Isochorismatase | H2O + Isochorismate → 2,3-Dihydro-2,3-dihydroxybenzoate + Pyruvate | cytosol | 3.3.2.1 | - | -
2,3-dihydro-2,3-dihydroxybenzoate dehydrogenase | 2,3-Dihydro-2,3-dihydroxybenzoate + NAD+ ⇌ 2,3-Dihydroxybenzoate + H+ + NADH | cytosol | 1.3.1.28 | WP_086890827 | -
Enolase | D-Glycerate 2-phosphate ⇌ H2O + Phosphoenolpyruvate | cytosol | 4.2.1.11 | WP_086891700 | -
Pyruvate kinase | ADP + H+ + Phosphoenolpyruvate → ATP + Pyruvate | cytosol | 2.7.1.40 | WP_086892003 or WP_086892379 | -
Fumarase | Fumarate + H2O ⇌ L-Malate | cytosol | 4.2.1.2 | WP_086891679 | -
Acyl Carrier Protein Synthase | CoA + H2O → 2 H+ + Pantetheine 4'-phosphate + Adenosine 3',5'-bisphosphate | cytosol | 3.6.1.- | WP_086892230 | -
Adenylate kinase | AMP + ATP ⇌ 2 ADP | cytosol | 2.7.4.3 | WP_086892064 | -
Aldehyde dehydrogenase (acetaldehyde, NAD) | Acetaldehyde + H2O + NAD+ → Acetate + 2 H+ + NADH | cytosol | 1.2.1.5 | WP_005529733 or WP_086890509 | -
Aldehyde dehydrogenase (acetaldehyde, NADP) | Acetaldehyde + H2O + NADP+ → Acetate + 2 H+ + NADPH | cytosol | 1.2.1.5 | WP_005529733 | -
5-amino-6-(5-phosphoribosylamino)uracil reductase | 5-Amino-6-(5'-phosphoribosylamino)uracil + H+ + NADPH → 5-Amino-6-(5'-phosphoribitylamino)uracil + NADP+ | cytosol | 1.1.1.193 | WP_086891269 | -
Pyrimidine phosphatase | 5-Amino-6-(5'-phosphoribitylamino)uracil + H2O → 4-(1-D-Ribitylamino)-5-aminouracil + Phosphate | cytosol | 3.1.3.- | - | -
Riboflavin synthase | 4-(1-D-Ribitylamino)-5-aminouracil + 3,4-dihydroxy-2-butanone 4-phosphate → 6,7-Dimethyl-8-(1-D-ribityl)lumazine + 2 H2O + Phosphate | cytosol | 2.5.1.78 | WP_086891449 and WP_086891451 | -
Riboflavin synthase | 2 6,7-Dimethyl-8-(1-D-ribityl)lumazine → 4-(1-D-Ribitylamino)-5-aminouracil + Riboflavin | cytosol | 2.5.1.9 | WP_086891449 and WP_086891451 | -
Riboflavin kinase | ATP + Riboflavin → ADP + FMN + H+ | cytosol | 2.7.1.26 | WP_086891184 or WP_086891404 | -
FMN adenylyltransferase | ATP + FMN + H+ → FAD + Diphosphate | cytosol | 2.7.7.2 | WP_086891184 | -
FMN reductase | FMN + H+ + NADH → Reduced FMN + NAD+ | cytosol | 1.5.1.42 | WP_086890375 or WP_086890484 or WP_086891297 | -
Asparagine synthase (glutamine-hydrolysing) | L-Aspartate + ATP + L-Glutamine + H2O → AMP + L-Asparagine + L-Glutamate + H+ + Diphosphate | cytosol | 6.3.5.4 | WP_086891035 | -
Aspartate kinase | L-Aspartate + ATP ⇌ 4-Phospho-L-aspartate + ADP | cytosol | 2.7.2.4 | WP_086892249 | -
Aspartate-semialdehyde dehydrogenase | L-Aspartate 4-semialdehyde + NADP+ + Phosphate ⇌ 4-Phospho-L-aspartate + H+ + NADPH | cytosol | 1.2.1.11 | WP_086892248 | -
ATP phosphoribosyltransferase | ATP + 5-Phospho-alpha-D-ribose 1-diphosphate + 6 H+ → Diphosphate + 1-(5-Phosphoribosyl)-ATP | cytosol | 2.4.2.17 | WP_086891402 | -
Phosphoribosyl-ATP pyrophosphatase | H2O + 1-(5-Phosphoribosyl)-ATP → 7 H+ + Diphosphate + 1-(5-Phosphoribosyl)-AMP | cytosol | 3.6.1.31 | WP_086891403 | -
Phosphoribosyl-AMP cyclohydrolase | H2O + 1-(5-Phosphoribosyl)-AMP → 1-(5-Phosphoribosyl)-5-[(5-phosphoribosylamino)methylideneamino]imidazole-4-carboxamide | cytosol | 3.5.4.19 | WP_086891106 | -
1-(5-phosphoribosyl)-5-[(5-phosphoribosylamino)methylideneamino)imidazole-4-carboxamide isomerase | 1-(5-Phosphoribosyl)-5-[(5-phosphoribosylamino)methylideneamino]imidazole-4-carboxamide ⇌ 5-[(5-phospho-1-deoxyribulos-1-ylamino)methylideneamino]-1-(5-phosphoribosyl)imidazole-4-carboxamide | cytosol | 5.3.1.16 | WP_086891103 | -
Imidazole-glycerol-3-phosphate synthase | L-Glutamine + 5-[(5-phospho-1-deoxyribulos-1-ylamino)methylideneamino]-1-(5-phosphoribosyl)imidazole-4-carboxamide → 5-Amino-1-(5-Phospho-D-ribosyl)imidazole-4-carboxamide + D-erythro-1-(Imidazol-4-yl)glycerol 3-phosphate + L-Glutamate + H+ | cytosol | 4.1.3.- | WP_086891105 | -
Imidazoleglycerol-phosphate dehydratase | D-erythro-1-(Imidazol-4-yl)glycerol 3-phosphate → H2O + 3-(Imidazol-4-yl)-2-oxopropyl phosphate | cytosol | 4.2.1.19 | WP_086891101 | -
Diaminopimelate epimerase | LL-2,6-Diaminoheptanedioate ⇌ Meso-2,6-Diaminoheptanedioate | cytosol | 5.1.1.7 | WP_086891211 | -
Diaminopimelate decarboxylase | Meso-2,6-Diaminoheptanedioate + H+ → CO2 + L-Lysine | cytosol | 4.1.1.20 | WP_086891584 | -
Dihydroxy-acid dehydratase (2,3-dihydroxy-3-methylbutanoate) | (R)-2,3-Dihydroxy-3-methylbutanoate → 3-Methyl-2-oxobutanoate + H2O | cytosol | 4.2.1.9 | WP_086891509 | -
Dihydroxy-acid dehydratase (2,3-dihydroxy-3-methylpentanoate) | (R)-2,3-Dihydroxy-3-methylpentanoate → (S)-3-Methyl-2-oxopentanoate + H2O | cytosol | 4.2.1.9 | WP_086891509 | -
1-hydroxy-2-methyl-2-(E)-butenyl 4-diphosphate reductase (dmpp) | 1-hydroxy-2-methyl-2-(E)-butenyl 4-diphosphate + NADH → Dimethylallyl diphosphate + H2O + NAD+ | cytosol | 1.17.1.2 | WP_086891322 or WP_086891673 | -
Dimethylallyltranstransferase | Dimethylallyl diphosphate + Isopentenyl diphosphate → Geranyl diphosphate + Diphosphate | cytosol | 2.5.1.1 | WP_086891050 or WP_086892103 | -
Geranyltranstransferase | Geranyl diphosphate + Isopentenyl diphosphate → Farnesyl diphosphate + Diphosphate | cytosol | 2.5.1.10 | WP_086891050 or WP_086891691 or WP_086892103 | -
Decaprenyl synthase | Farnesyl diphosphate + 7 Isopentenyl diphosphate → 7 Diphosphate + All trans Decaprenyl diphosphate | cytosol | 2.5.1.91 | - | -
Octaprenyl pyrophosphate synthase | Farnesyl diphosphate + 5 Isopentenyl diphosphate + H+ → All-trans-Octaprenyl diphosphate + 5 Diphosphate | cytosol | 2.5.1.90 | WP_086892103 | -
Isopentenyl-diphosphate D-isomerase | Isopentenyl diphosphate ⇌ Dimethylallyl diphosphate | cytosol | 5.3.3.2 | WP_086890923 | -
2 Methylprop 2 enoyl CoA  2 Methylbut 2 enoyl CoA | H2O + Trans-2-Methylbut-2-enoyl-CoA ⇌ (S)-3-Hydroxy-2-methylbutyryl-CoA | cytosol | 4.2.1.17 | WP_049146700 or WP_049146705 | -
3 hydroxyacyl CoA dehydrogenase  2 Methylacetoacetyl CoA | NAD+ + (S)-3-Hydroxy-2-methylbutyryl-CoA ⇌ H+ + NADH + 2-Methyl-3-acetoacetyl-CoA | cytosol | 1.1.1.35 | WP_086891915 | -
2-Methylacetyl-CoA thiolase | CoA + 2-Methyl-3-acetoacetyl-CoA → Acetyl-CoA + Propanoyl-CoA | cytosol | 2.3.1.9 | WP_086891914 | -
Propionyl-CoA carboxylase | ATP + Bicarbonate + Propanoyl-CoA → ADP + H+ + (S)-Methylmalonyl-CoA + Phosphate | cytosol | 6.4.1.3 | WP_086890604 or WP_086891952 | -
Fatty-acyl-ACP hydrolase | Dodecanoyl-ACP (n-C12:0ACP) + H2O → Acyl carrier protein + Dodecanoate (n-C12:0) + H+ | cytosol | 3.1.2.21 | WP_086890757 | -
Ferrochelatase | Fe2+ + Protoporphyrin → 2 H+ + Protoheme | cytosol | 4.99.1.1 | WP_086891414 | -
Feruloyl coenzyme A synthetase  AMP forming | ATP + CoA + Ferulate → AMP + Diphosphate + Feruloyl-CoA | cytosol | 6.2.1.34 | - | -
Glucose-1-phosphate thymidylyltransferase | DTTP + D-Glucose 1-phosphate + H+ → DTDPglucose + Diphosphate | cytosol | 2.7.7.24 | WP_086892194 | -
DTDPglucose 4,6-dehydratase | DTDPglucose → DTDP-4-dehydro-6-deoxy-D-glucose + H2O | cytosol | 4.2.1.46 | WP_086890349 or WP_086892192 | -
DTDP-4-dehydrorhamnose 3,5-epimerase | DTDP-4-dehydro-6-deoxy-D-glucose → DTDP-4-dehydro-6-deoxy-L-mannose | cytosol | 5.1.3.13 | - | -
DTDP-4-dehydrorhamnose reductase | DTDP-4-dehydro-6-deoxy-L-mannose + H+ + NADPH → DTDP-L-rhamnose + NADP+ | cytosol | 1.1.1.133 | WP_086892193 | -
DTDP-4-dehydrorhamnose reductase | DTDP-L-rhamnose + NADP+ ⇌ DTDP-4-dehydro-6-deoxy-L-mannose + H+ + NADPH | cytosol | 1.1.1.133 | WP_086892193 | -
Glycerol-3-phosphate dehydrogenase (NAD) | Glycerol 3-phosphate + NAD+ ⇌ Dihydroxyacetone phosphate + H+ + NADH | cytosol | 1.1.1.94 | WP_086890589 or WP_086891481 | -
UTP-glucose-1-phosphate uridylyltransferase (irreversible) | D-Glucose 1-phosphate + H+ + UTP → Diphosphate + UDPglucose | cytosol | 2.7.7.9 | WP_086891747 | -
Glucose-1-phosphate adenylyltransferase | ATP + D-Glucose 1-phosphate + H+ → ADPglucose + Diphosphate | cytosol | 2.7.7.27 | WP_086891628 | -
Glutamine phosphoribosyldiphosphate amidotransferase | L-Glutamine + H2O + 5-Phospho-alpha-D-ribose 1-diphosphate → L-Glutamate + Diphosphate + 5-Phospho-beta-D-ribosylamine | cytosol | 2.4.2.14 | WP_086890759 or WP_086891102 | -
Glycolate oxidase | Glycolate + O2 → Glyoxylate + Hydrogen peroxide | cytosol | 1.1.3.15 | WP_086891611 | -
Gluconokinase | ATP + D-Gluconate → 6-Phospho-D-gluconate + ADP + H+ | cytosol | 2.7.1.12 | WP_086892472 | -
Phosphogluconate dehydrogenase | 6-Phospho-D-gluconate + NADP+ → CO2 + NADPH + D-Ribulose 5-phosphate | cytosol | 1.1.1.44 | WP_086891372 | -
3,4-Dihydroxy-2-butanone-4-phosphate synthase | D-Ribulose 5-phosphate → 3,4-dihydroxy-2-butanone 4-phosphate + Formate + H+ | cytosol | 4.1.99.12 | - | -
Ribulose 5-phosphate 3-epimerase | D-Ribulose 5-phosphate ⇌ D-Xylulose 5-phosphate | cytosol | 5.1.3.1 | WP_086891453 | -
GTP cyclohydrolase II (25drapp) | GTP + 3 H2O → 2,5-Diamino-6-(ribosylamino)-4-(3H)-pyrimidinone 5'-phosphate + Formate + 2 H+ + Diphosphate | cytosol | 3.5.4.25 | - | -
Hydroxypyruvate reductase (NADH) | H+ + Hydroxypyruvate + NADH → (R)-Glycerate + NAD+ | cytosol | 1.1.1.81 | WP_086890889 | -
Glycerate kinase | ATP + (R)-Glycerate → 3-Phospho-D-glycerate + ADP + H+ | cytosol | 2.7.1.31 | WP_086891114 | -
Phosphoglycerate dehydrogenase | 3-Phospho-D-glycerate + NAD+ → 3-Phosphohydroxypyruvate + H+ + NADH | cytosol | 1.1.1.95 | WP_086891503 | -
Phosphoglycerate mutase | D-Glycerate 2-phosphate ⇌ 3-Phospho-D-glycerate | cytosol | 5.4.2.12 | WP_086890577 or WP_086892122 or WP_086892498 | -
Phosphoglycerate mutase | 3-Phospho-D-glycerate ⇌ D-Glycerate 2-phosphate | cytosol | 5.4.2.12 | WP_086890896 | -
Glycerate kinase | ATP + (R)-Glycerate → D-Glycerate 2-phosphate + ADP + H+ | cytosol | 2.7.1.31 | WP_086891114 | -
Hydroxypyruvate reductase (NADPH) | H+ + Hydroxypyruvate + NADPH → (R)-Glycerate + NADP+ | cytosol | 1.1.1.81 | WP_086890889 | -
HSDx | L-Homoserine + NAD+ ⇌ L-Aspartate 4-semialdehyde + H+ + NADH | cytosol | 1.1.1.3 | WP_086891583 | -
Homoserine dehydrogenase (NADPH) | L-Homoserine + NADP+ ⇌ L-Aspartate 4-semialdehyde + H+ + NADPH | cytosol | 1.1.1.3 | WP_086891583 | -
Homoserine kinase | ATP + L-Homoserine → ADP + H+ + O-Phospho-L-homoserine | cytosol | 2.7.1.39 | WP_086891582 | -
Threonine synthase | H2O + O-Phospho-L-homoserine → Phosphate + L-Threonine | cytosol | 4.2.3.1 | WP_086891010 | -
IMP dehydrogenase | H2O + IMP + NAD+ → H+ + NADH + Xanthosine 5'-phosphate | cytosol | 1.1.1.205 | WP_086891501 or (WP_086892032 and WP_086892033) | -
3-isopropylmalate dehydrogenase | 3-Carboxy-2-hydroxy-4-methylpentanoate + NAD+ → 3-Carboxy-4-methyl-2-oxopentanoate + H+ + NADH | cytosol | 1.1.1.85 | WP_086891502 | -
2-Oxo-4-methyl-3-carboxypentanoate decarboxylation | 3-Carboxy-4-methyl-2-oxopentanoate + H+ → 4-Methyl-2-oxopentanoate + CO2 | cytosol | 1.1.1.85 | none (spontaneous) | -
3-isopropylmalate dehydratase | 3-Carboxy-2-hydroxy-4-methylpentanoate ⇌ 2-Isopropylmaleate + H2O | cytosol | 4.2.1.33 | WP_086891484 and WP_086891485 | -
Mannose 1 phosphate guanylyltransferase | GTP + H+ + D-Mannose 1-phosphate → GDP-D-mannose + Diphosphate | cytosol | 2.7.7.13 | WP_086891861 | -
Methionine synthase | 5-Methyltetrahydrofolate + L-Homocysteine → L-Methionine + 5,6,7,8-Tetrahydrofolate | cytosol | 2.1.1.13 | WP_086890448 or WP_086891084 | -
Methionine adenosyltransferase | ATP + H2O + L-Methionine → S-Adenosyl-L-methionine + Phosphate + Diphosphate | cytosol | 2.5.1.6 | WP_086891458 | -
Homocysteine S-methyltransferase | S-Adenosyl-L-methionine + L-Homocysteine → S-Adenosyl-L-homocysteine + H+ + L-Methionine | cytosol | 2.1.1.10 | WP_086891913 or WP_086892137 | -
Uroporphyrinogen methyltransferase | 2 S-Adenosyl-L-methionine + Uroporphyrinogen III → 2 S-Adenosyl-L-homocysteine + Dihydrosirohydrochlorin + H+ | cytosol | 2.1.1.107 | WP_086892467 | -
Sirohydrochlorin dehydrogenase (NAD) | Dihydrosirohydrochlorin + NAD+ → H+ + NADH + Sirohydrochlorin | cytosol | 1.3.1.76 | WP_086892467 | -
Sirohydrochlorin ferrochelatase | Fe2+ + Sirohydrochlorin → 3 H+ + Siroheme | cytosol | 4.99.1.4 | WP_086892467 | -
METS | 5-Methyltetrahydrofolate + L-Homocysteine → L-Methionine + 5,6,7,8-Tetrahydrofolate | cytosol | 2.1.1.13 | WP_086890448 or WP_086891084 | -
Nucleoside-triphosphatase (ATP) | ATP + H2O → ADP + H+ + Phosphate | cytosol | 3.6.4.9 | WP_086890636 or WP_086891395 or WP_086891842 | -
6-phosphogluconolactonase | 6-phospho-D-glucono-1,5-lactone + H2O → 6-Phospho-D-gluconate + H+ | cytosol | 3.1.1.31 | WP_086891442 | -
Phosphoglucomutase | D-Glucose 1-phosphate ⇌ D-Glucose 6-phosphate | cytosol | 5.4.2.5 | WP_086890786 or WP_086891404 | -
Glucose-6-phosphate isomerase | D-Glucose 6-phosphate ⇌ D-Fructose 6-phosphate | cytosol | 5.3.1.9 | WP_086891770 | -
PPGKr | D-Glucose 6-phosphate + H2O → D-Glucose + Phosphate | cytosol | 3.1.3.9 | WP_086891260 | -
Hexokinase (D-glucose:ATP) | ATP + D-Glucose → ADP + D-Glucose 6-phosphate + H+ | cytosol | 2.7.1.2 | WP_086891043 | -
Phosphomannomutase | D-Mannose 1-phosphate ⇌ D-Mannose 6-phosphate | cytosol | 5.4.2.8 | WP_086891858 or WP_086892051 | -
Sulfate adenylyltransferase | ATP + H+ + Sulfate → Adenosine 5'-phosphosulfate + Diphosphate | cytosol | 2.7.7.4 | WP_086891720 or (WP_086890628 and WP_086890629) | -
O-succinylbenzoate-CoA synthase | 2-Succinyl-6-hydroxy-2,4-cyclohexadiene-1-carboxylate → H2O + O-Succinylbenzoate | cytosol | 4.2.1.113 | WP_086892492 | -
O-succinylbenzoate-CoA ligase | ATP + CoA + O-Succinylbenzoate → AMP + Diphosphate + O-Succinylbenzoyl-CoA | cytosol | 6.2.1.26 | WP_086892114 | -
Sucrose hydrolyzing enzyme | H2O + Sucrose → D-Fructose + D-Glucose | cytosol | 3.2.1.48 | WP_086892076 | -
Hexokinase (D-fructose:ATP) | ATP + D-Fructose → ADP + D-Fructose 6-phosphate + H+ | cytosol | 2.7.1.4 | WP_086892077 | -
Trehalose-phosphatase | H2O + Alpha,alpha'-Trehalose 6-phosphate → Phosphate + Trehalose | cytosol | 3.1.3.12 | WP_086890727 | -
Uroporphyrinogen-III synthase | Hydroxymethylbilane → H2O + Uroporphyrinogen III | cytosol | 4.2.1.75 | WP_086892137 | -
Uroporphyrinogen decarboxylase (uroporphyrinogen III) | 4 H+ + Uroporphyrinogen III → 4 CO2 + Coproporphyrinogen III | cytosol | 4.1.1.37 | WP_086892134 | -
Coproporphyrinogen oxidase (O2 required) | Coproporphyrinogen III + 2 H+ + O2 → 2 CO2 + 2 H2O + Protoporphyrinogen IX | cytosol | 1.3.3.3 | WP_086890932 | -
Xanthine phosphoribosyltransferase | 5-Phospho-alpha-D-ribose 1-diphosphate + Xanthine → Diphosphate + Xanthosine 5'-phosphate | cytosol | 2.4.2.8 | WP_086890390 | -
ATP maintenance requirement | ATP + H2O → ADP + H+ + Phosphate | cytosol | 3.6.4.9 | none (spontaneous) | -